Complex: PCNA homotrimer
Organism: Drosophila melanogaster
Complex Portal accession: CPX-543
Also called: Proliferating Cell Nuclear Antigen complex; PCNA; Proliferating Cell Nuclear Antigen
Assembly: Homotrimer

Role in DNA replication, repair, cell-cycle control, and chromatin remodeling. Exists as a double back-to-back homotrimeric ring which encircles double-stranded DNA and slides spontaneously across it. Loaded onto at template-primer junctions synthesized on unwound DNA during S phase in an ATP-dependent process by replication factor C (CPX-472), where it recruits replicative DNA polymerases and stimulates their activity. The process of chromatin assembly is tightly coupled to DNA replication or repair and the double homotrimer allows DNA polymerase delta to binds to one homotrimer whilst the chromatin assembly factor-1 CNOT7 binds to the other (By similarity).

Properties: The homotrimer weighs approximately 100kDa, the double homotrimer 200kDa. The inner cavity of the protein ring has a diameter of about 30 A. The inner surface of the ring has a positive electrostatic potential with as many as 10 positively charged amino acids per subunit protruding from alpha helices inward into the central cavity.

Gene Ontology: DNA polymerase processivity factor activity (GO:0030337); positive regulation of DNA replication (GO:0045740); nucleus (GO:0005634); PCNA complex (GO:0043626); positive regulation of DNA repair (GO:0045739); DNA binding (GO:0003677); chromatin binding (GO:0003682); damaged DNA binding (GO:0003684)

Components:
1. PCNA (DNA sliding clamp PCNA, UniProt P17917), 3 copies

PDB structures: 4hk1
Evidence: physical interaction evidence used in manual assertion (ECO:0000353)
References: PMID 15210332